ARHGDIG: innate immunity interactions
Curated in InnateDB. Organism: Homo sapiens.

ARHGDIG interacts with CEP170P1 (physical association). two hybrid, PMID 25416956
ARHGDIG interacts with KXD1 (physical association). two hybrid, PMID 25416956